Possible Homo sapiens genes, matched automatically to the figure's text: PFDN4

Caption: Incubation of 14C-labeled factor IV [biosynthesized from a mixture of 3-epi and 8-epi factor II (2a) with Pr. shermanii extracts] affords cobyrinic acid (5, isolated as cobester; A = CH2CO2Me; P = CH2CH2CO2Me) in 0.6% radiochemical yield [Fig. , (4) → (5)]. Epimerization at C-8 of factor II has obviously caused derailment, thereby allowing isolation of 8β-configured factor IV, which is partially reepimerized to the natural (3α, 8α) isomer to allow synthesis of (5), confirmed by conversion of a mixture of 3-epi and 8-epi factor II (2a) directly to cobyrinic acid (5) in a comparable 1.7% radiochemical yield, together with a substantial amount of 8-epi factor IV. Indirect evidence for inversion of stereochemistry at C-8 had previously been observed by the exchange of H for D at C-3, C-8, and C-13 when vitamin B12 was isolated from Pr. shermanii cells grown in 50% 2H2O (). Factor IV, whose absolute stereochemistry at C-2, C-7, and C-17 follows from bioconversion to cobyrinic acid, has been oxidized during isolation, and like factor II must be reduced by enzyme(s) present in the cell-free extract (, , ) to the precorrin-4 oxidation level (Scheme ) and then epimerized at C-8 to allow incorporation to proceed. It should be noted that precorrin-2 and -3 were first isolated in their oxidized forms, factors II and III, respectively, and are reduced back to the corresponding precorrins by reductive enzyme(s) present in the cell-free extracts of Pr. shermanii and thus reenter the biosynthetic pathway ().
Paper: Biosynthesis of vitamin B12: Factor IV, a new  intermediate in the anaerobic pathway. A. Ian Scott, et al. Proc Natl Acad Sci U S A. 1996 Dec 10;93(25):14316-14319. PMC26128, S2
Pathway figure: Incubation of 14C-labeled factor IV [biosynthesized from a  mixture of 3-epi and 8-epi factor II (2a) with Pr
